GlcC - Oceanospirillales/Alteromonadales
Oceanospirillales/Alteromonadales, RegPrecise 3

Biological process: Glycolate utilization
Effector: Glycolate
Regulator family: GntR/Others
Regulator type: Transcription factor
Regulation mode: repressor (activator)
Genomes: Marinobacter aqueolei (5 genes); Oceanospirillum sp. MED92 (4 genes); Marinobacter sp. ELB17 (8 genes)
Most common sites: TACTGGTCCGACCAGTT, AACTGGTCAGACCAGCA, TGCTGGTCTGACCAGTT, AACTGGTCGGACCAGTA, AACTGGTCTGACCAAGA, TCTTGGTCAGACCAGTT

Regulated gene orthologs, most conserved first:
- glcC (Glycolate utilization operon transcriptional activator GlcC): 3 of 3 genomes (Maqu_3306, MED92_02419, MELB17_21735)
- glcG (Hypothetical protein GlcG in glycolate utilization operon): 2 of 3 genomes (Maqu_3305, MELB17_21755)
- glcD (Glycolate dehydrogenase (EC 1.1.99.14), subunit GlcD): 2 of 3 genomes (Maqu_3304, MELB17_21760)
- glcE (Glycolate dehydrogenase (EC 1.1.99.14), FAD-binding subunit GlcE): 2 of 3 genomes (Maqu_3303, MELB17_21765)
- glcF (Glycolate dehydrogenase (EC 1.1.99.14), iron-sulfur subunit GlcF): 2 of 3 genomes (Maqu_3302, MELB17_21770)
- lldE (L-lactate dehydrogenase, Fe-S oxidoreductase subunit LldE): 1 of 3 genomes (MED92_02414)
- lldF (L-lactate dehydrogenase, Iron-sulfur cluster-binding subunit LldF): 1 of 3 genomes (MED92_02409)
- lldG (L-lactate dehydrogenase, subunit LldG): 1 of 3 genomes (MED92_02404)
- glcP (Predicted TRAP-type glycolate transport system, periplasmic component): 1 of 3 genomes (MELB17_21740)
- glcQ (Predicted TRAP-type glycolate transport system, small permease component): 1 of 3 genomes (MELB17_21745)
- glcM (Predicted TRAP-type glycolate transport system, large permease component): 1 of 3 genomes (MELB17_21750)
